Organism: Homo sapiens
Source: UniProt family, family

Members (4):
1. TPM1, TPM2, TPM3, TPM4

Category: Tropomyosin